kcnh1b (ZFIN:ZDB-GENE-121128-4)
Organism: Danio rerio
Type: Gene Ontology causal activity model

Annotated activities:
- kcnh1b acts causally upstream of or within chordate embryonic development [mutant phenotype: PMID 22927438]
- kcnh1b acts causally upstream of or within hindbrain formation [mutant phenotype: PMID 22927438]
- kcnh1b acts causally upstream of or within somitogenesis [mutant phenotype: PMID 22927438]
- kcnh1b has voltage-gated potassium channel activity [direct assay: PMID 22927438]